MNXR201471: reaction in the MetaNetX namespace

Reaction: UDP + 3-O-(beta-D-glucosyl-(1->3)-alpha-L-fucosyl)-L-seryl-[protein] = UDP-alpha-D-glucose + 3-O-(alpha-L-fucosyl)-L-seryl-[protein]
Not balanced or not checked.

The same reaction in each source database:
- Rhea 70543: 3-O-(alpha-L-fucosyl)-L-seryl-[protein] + UDP-alpha-D-glucose = 3-O-(beta-D-glucosyl-(1->3)-alpha-L-fucosyl)-L-seryl-[protein] + UDP + H(+)
